alpha-naphthyl acetate
Sus scrofa, Comparative Toxicogenomics Database, MeSH C027876

Interactions in context:
- PDIA3 protein results in increased hydrolysis of alpha-naphthyl acetate (PMID 16798117)
